Ortholog: L(+)-tartrate dehydratase alpha subunit
KEGG ortholog K03779
Symbol: ttdA
EC: 4.2.1.32

## Reactions catalysed
- (R,R)-Tartaric acid <=> Oxaloacetate + H2O (R00339)

## Pathways
- Glyoxylate and dicarboxylate metabolism (map00630)
- Metabolic pathways (map01100)

## Functional classification
- Enzymes > 4. Lyases > 4.2  Carbon-oxygen lyases > 4.2.1  Hydro-lyases > 4.2.1.32  L(+)-tartrate dehydratase

## Genes in model organisms
- Escherichia coli K-12 MG1655: ttdA

## Cross-references
- COG: COG1951
- GO: 0008730

## References
- Reaney SK et al. Identification of the L-tartrate dehydratase genes (ttdA and ttdB) of Escherichia coli and evolutionary relationship with the class I fumarase genes. J Gen Microbiol 139:1523-30 (1993) PMID:8371115
